Myostatin-mediated muscle atrophy in SMA
Myostatin Modulation in Spinal Muscular Atrophy: A Systematic Review of Preclinical and Clinical Evidence. Martina Gnazzo, et al. Int J Mol Sci. 2025 Jun;26(12). PMC12192919, F2

Myostatin-mediated muscle atrophy in SMA. SMA—Spinal Muscular Atrophy; proMSTN—Inactive precursor of Myostatin; MSTN—Myostatin (Growth Differentiation Factor 8, GDF-8); ActRIIB—Activin Receptor Type IIB; SMAD2/3—SMAD Family Members 2 and 3 (transcription factors activated by TGF-β signaling); MAPK—Mitogen-Activated Protein Kinase signaling pathway; JNK—c-Jun N-terminal Kinase; ERK—Extracellular Signal-Regulated Kinase; p38—p38 Mitogen-Activated Protein Kinase; MuRF1—Muscle RING-Finger Protein-1 (muscle-specific E3 ubiquitin ligase involved in atrophy); Atrogin1—Also known as FBXO32, a muscle-specific ubiquitin ligase involved in muscle protein degradation

Automatic matches of the figure's words to Homo sapiens gene names (unchecked): MSTN, SMAD2, SMAD3
